AQP2 (Homo sapiens): relations recorded in Comparative Toxicogenomics Database

AQP2 is affected by Resveratrol [PMID 23557933]; benzo[a]pyrene [PMID 27901495]; bisphenol A [PMID 31601247]; chloroquine [PMID 22791344]; progesterone [PMID 18692832]; valproic acid [PMID 29154799].